SynGO synapse annotation of Baiap2
Organism: Mus musculus
Type: Gene Ontology causal activity model
Rationale: The authors provide strong evidence for normal synaptic transmission, but enhanced NMDA-receptor mediated plasticity in synapses lacking IRSp53.. Experimental description: "Generation of IRSp53-/-mice. A mouse ES cell clone, derived from the 129 ola strain ...", p. 1587

Annotated activities:
1. activity of Baiap2 [PMID 19193906]
   part of: modulation of chemical synaptic transmission (occurs in Schaffer collateral - CA1 synapse) [PMID 19193906]

Gene products: Baiap2